Organism: Macrococcoides caseolyticum (strain JCSC5402) (Macrococcus caseolyticus)

Sub-pathway: L-isoleucine from 2-oxobutanoate
Step 2 of 4: Ketol-acid reductoisomerase (NADP(+)), gene ilvC (MCCL_0858), UniProt B9EBF4, EC 1.1.1.86
  (2R)-2,3-dihydroxy-3-methylbutanoate + NADP(+) = (2S)-2-acetolactate + NADPH + H(+) [RHEA:22068]
  (2R,3R)-2,3-dihydroxy-3-methylpentanoate + NADP(+) = (S)-2-ethyl-2-hydroxy-3-oxobutanoate + NADPH + H(+) [RHEA:13493]
  Cofactors: Mg(2+)
  Function: Involved in the biosynthesis of branched-chain amino acids (BCAA). Catalyzes an alkyl-migration followed by a ketol-acid reduction of (S)-2-acetolactate (S2AL) to yield (R)-2,3-dihydroxy-isovalerate. In the isomerase reaction, S2AL is rearranged via a Mg-dependent methyl migration to produce 3-hydroxy-3-methyl-2-ketobutyrate (HMKB). In the reductase reaction, this 2-ketoacid undergoes a metal-dependent reduction by NADPH to yield (R)-2,3-dihydroxy-isovalerate.
  Evidence for the pathway: by sequence model
Step 3 of 4: Dihydroxy-acid dehydratase, gene ilvD (MCCL_0860), UniProt B9EBF6, EC 4.2.1.9
  (2R)-2,3-dihydroxy-3-methylbutanoate => 3-methyl-2-oxobutanoate + H2O [RHEA:24809]
  (2R,3R)-2,3-dihydroxy-3-methylpentanoate => (S)-3-methyl-2-oxopentanoate + H2O [RHEA:27694]
  Cofactors: [2Fe-2S] cluster, Mg(2+)
  Function: Functions in the biosynthesis of branched-chain amino acids. Catalyzes the dehydration of (2R,3R)-2,3-dihydroxy-3-methylpentanoate (2,3-dihydroxy-3-methylvalerate) into 2-oxo-3-methylpentanoate (2-oxo-3-methylvalerate) and of (2R)-2,3-dihydroxy-3-methylbutanoate (2,3-dihydroxyisovalerate) into 2-oxo-3-methylbutanoate (2-oxoisovalerate), the penultimate precursor to L-isoleucine and L-valine, respectively.
  Evidence for the pathway: by sequence model

Pathway: L-isoleucine biosynthesis (amino-acid biosynthesis) in Macrococcoides caseolyticum (strain JCSC5402) (Macrococcus caseolyticus).
